Published model iPP668: Riboflavin metabolism
Organism: an organism that the file does not name
5 reactions.
The model file names no subsystems; reactions are grouped by the subsystem or pathway that their identifiers have in BiGG, VMH, KEGG or MetaCyc, so a group may be only a fragment of its pathway.

1. Acid phosphatase  extracellular  secreted, EC 3.1.3.102, 3.1.3.2
   fmn + h2o → pi + ribflv  (extracellular)

2. GTP cyclohydrolase II
   gtp + 3 h2o → 25dhpp + for + 2 h + ppi  (cytoplasm)

3. 2 5 diamino 6 ribosylamino 4 3H  pyrimidinone 5  phosphate reductase  nadph
   25dhpp + h + nadph → 25dthpp + nadp  (cytoplasm)

4. 2 5 diamino 6 ribitylamino 4 3H  pyrimidinone 5  phosphate deaminase
   25dthpp + h2o + h → 5aprbu + nh4  (cytoplasm)

5. Riboflavin kinase  mitochondrial, EC 2.7.1.26
   atp + ribflv → adp + fmn + h  (mitochondria)